Pot1a (MGI:MGI:2141503)
Organism: Mus musculus
Type: Gene Ontology causal activity model

Annotated activities:
- Pot1a acts causally upstream of or within chromosome organization [PMID 17053789]
- Pot1a has protein binding; input Col24a1 [PMID 17053789]
- Pot1a has protein binding; input Acd [PMID 17053789]
- Pot1a has single-stranded telomeric DNA binding [PMID 17053789]
- Pot1a has telomeric repeat DNA binding [PMID 12391173]
Other statements:
- Pot1a (located in chromosome, telomeric region) [PMID 12391173]
- Pot1a (part of nuclear telomere cap complex) [PMID 17053789]